CRL3 E3 ubiquitin ligase complex, KLHL4 variant
Organism: Homo sapiens
Complex Portal accession: CPX-8061
Also called: CRL3-KLHL4 complex; BCR E3 ubiquitin ligase complex, KLHL4 variant
Assembly: Heterohexamer

E3 ubiquitin ligase which catalyzes the transfer of ubiquitin from an E2 enzyme to a substrate bound to a substrate receptor by promoting the formation of an isopeptide bond between the Ub carboxy-terminus and specific lysine side chains on the substrate.

Properties: The cullin protein (CUL3) acts as an assembly factor that provides a scaffold for assembly of a RING box-domain protein (RBX1) and a BTB (Bric-a-brac, Tramtrack, and Broad) domain-containing proteins as substrate receptor. The BTB adaptor domain dimerizes and recruits two CUL3 subunits into the CRL3 complex via an 8 amino acid N-terminal extension sequence of CUL3 which enables binding to the 3-box, a two-helix extension of the BTB domain, in a hydrophobic groove centrally located between the BTB and BACK domains of the adaptor. The BTB-containing proteins typically host a second protein-protein interaction domain, so that a single subunit functions as both adaptor and substrate-recognition module.

Gene Ontology: Cul3-RING ubiquitin ligase complex (GO:0031463); ubiquitin protein ligase activity (GO:0061630); proteasome-mediated ubiquitin-dependent protein catabolic process (GO:0043161); ubiquitin binding (GO:0043130)

Components:
RBX1 (E3 ubiquitin-protein ligase RBX1, UniProt P62877), 2 copies
CUL3 (Cullin-3, UniProt Q13618), 2 copies
KLHL4 (Kelch-like protein 4, UniProt Q9C0H6), 2 copies

EC: 2.3.2.32
Reactome: R-HSA-976101
Evidence: biological system reconstruction evidence based on inference from background scientific knowledge used in manual assertion (ECO:0005547)
References: PMID 24959344, PMID 35580799, PMID 29249570